Nckipsd: innate immunity interactions
Curated in InnateDB. Organism: Mus musculus.

Irf8 interacts with Nckipsd (physical association; Nckipsd dna). chromatin immunoprecipitation array, macrophage, ascites, PMID 21731497